MNXR160210: reaction in the MetaNetX namespace

Reaction: NADH (MNXM10) + L-4-hydroxyglutamate semialdehyde (MNXM2687) = (4S)-4-hydroxy-L-glutamate (MNXM1371442) + NAD(+) (MNXM8)
Not balanced or not checked.
Compounds:
- NADH (MNXM10; chebi:57945), C21H27N7O14P2, charge -2, SMILES NC(=O)C1=CN([C@@H]2O[C@H](COP(=O)([O-])OP(=O)([O-])OC[C@H]3O[C@@H](N4C=NC5=C4N=CN=C5N)[C@H](O)[C@@H]3O)[C@@H](O)[C@H]2O)C=CC1
- L-4-hydroxyglutamate semialdehyde (MNXM2687; chebi:62637), C5H9NO4, charge 0, SMILES [NH3+][C@@H](C[C@@H](O)C=O)C(=O)[O-]
- (4S)-4-hydroxy-L-glutamate (MNXM1371442; chebi:6331), C5H8NO5, charge -1, SMILES [NH3+][C@@H](C[C@@H](O)C(=O)[O-])C(=O)[O-]
- NAD(+) (MNXM8; chebi:57540), C21H26N7O14P2, charge -1, SMILES NC(=O)C1=CC=C[N+]([C@@H]2O[C@H](COP(=O)([O-])OP(=O)([O-])OC[C@H]3O[C@@H](N4C=NC5=C4N=CN=C5N)[C@H](O)[C@@H]3O)[C@@H](O)[C@H]2O)=C1

The same reaction in each source database:
- BiGG P5CDEG: Nicotinamide adenine dinucleotide - reduced + L 4 Hydroxyglutamate semialdehyde C5H9NO4 = Nicotinamide adenine dinucleotide + L erythro 4 Hydroxyglutamate C5H8NO5
